Caption: Different pathways are shown in different colors. The demethylation of DMSP by DmdA produces MMPA (in purple). The oxidation of DMSP produces DMSOP (in yellow). In the lysis pathway (in blue), DMSP lyase DddP, DddL, DddQ, DddW, DddK, DddY, or Alma1 converts DMSP to acrylate and DMS, DddD converts DMSP to 3-HP-CoA and DMS, using acetyl-CoA as a CoA donor, and the newly identified DddX in this study converts DMSP to acryloyl-CoA and DMS, with ATP and CoA as co-substrates. Dotted lines represent unconfirmed steps of the DddX DMSP lysis pathway that we propose in this study. The protein families of enzymes involved in the first step of each pathway are indicated. The protein family of DddX and the products of its catalysis are highlighted in red color. THF, tetrahydrofolate; MMPA, methylmercaptopropionate; 3-HP, 3-hydroxypropionate; DMSOP, dimethylsulfoxonium propionate; DMSO, dimethylsulfoxide.
Paper: A novel ATP dependent dimethylsulfoniopropionate lyase in bacteria that releases dimethyl sulfide and acryloyl-CoA. Chun-Yang Li, et al. eLife. 2021;10:e64045. PMC8163506, F1
Pathway figure: Metabolic pathways for DMSP degradation
